Organism: Alkalilimnicola ehrlichii (strain ATCC BAA-1101 / DSM 17681 / MLHE-1)

Member: Acyl carrier protein, gene acpP (Mlg_1420), UniProt Q0A8R8
  Location: Cytoplasm
  Function: Carrier of the growing fatty acid chain in fatty acid biosynthesis.
  Evidence for the pathway: by sequence model
Member: 3-hydroxydecanoyl-[acyl-carrier-protein] dehydratase, gene fabA (Mlg_1374), UniProt Q0A8W4, EC 4.2.1.59, 5.3.3.14
  a (3R)-hydroxyacyl-[ACP] = a (2E)-enoyl-[ACP] + H2O [RHEA:13097]
  (3R)-hydroxydecanoyl-[ACP] = (2E)-decenoyl-[ACP] + H2O [RHEA:41860]
  (2E)-decenoyl-[ACP] = (3Z)-decenoyl-[ACP] [RHEA:23568]
  Location: Cytoplasm
  Function: Necessary for the introduction of cis unsaturation into fatty acids. Catalyzes the dehydration of (3R)-3-hydroxydecanoyl-ACP to E-(2)-decenoyl-ACP and then its isomerization to Z-(3)-decenoyl-ACP. Can catalyze the dehydratase reaction for beta-hydroxyacyl-ACPs with saturated chain lengths up to 16:0, being most active on intermediate chain length.
  Evidence for the pathway: by sequence model
Member: Beta-ketoacyl-[acyl-carrier-protein] synthase III, gene fabH (Mlg_1423), UniProt Q0A8R5, EC 2.3.1.180
  malonyl-[ACP] + acetyl-CoA + H(+) = 3-oxobutanoyl-[ACP] + CO2 + CoA [RHEA:12080]
  Location: Cytoplasm
  Evidence for the pathway: by sequence model

Pathway: fatty acid biosynthesis (lipid metabolism) in Alkalilimnicola ehrlichii (strain ATCC BAA-1101 / DSM 17681 / MLHE-1).
